L-tryptophan(out) + chloride(out) + 2 Na(+)(out) = L-tryptophan(in) + chloride(in) + 2 Na(+)(in)
Rhea reaction RHEA:71335

Participants:
- L-tryptophan [L-tryptophan zwitterion] (outside): CHEBI:57912; formula C11H12N2O2, charge 0; SMILES [NH3+][C@@H](Cc1c[nH]c2ccccc12)C(=O)[O-]
- chloride (outside): CHEBI:17996; formula Cl, charge -1; SMILES [Cl-]
- 2 x Na(+) [sodium(1+)] (outside): CHEBI:29101; formula Na, charge 1; SMILES [Na+]
- L-tryptophan [L-tryptophan zwitterion] (inside): CHEBI:57912; formula C11H12N2O2, charge 0; SMILES [NH3+][C@@H](Cc1c[nH]c2ccccc12)C(=O)[O-]
- chloride (inside): CHEBI:17996; formula Cl, charge -1; SMILES [Cl-]
- 2 x Na(+) [sodium(1+)] (inside): CHEBI:29101; formula Na, charge 1; SMILES [Na+]
Reaction SMILES (left to right): [NH3+][C@@H](CC1=CNC2=C1C=CC=C2)C(=O)[O-].[Cl-].[Na+].[Na+]>>[NH3+][C@@H](CC1=CNC2=C1C=CC=C2)C(=O)[O-].[Cl-].[Na+].[Na+]
Status: approved, transport across a membrane, chemically balanced.

Enzymes curated in Swiss-Prot (2 proteins, 2 organisms):
- Homo sapiens (Human): SLC6A14, Sodium- and chloride-dependent neutral and basic amino acid transporter B(0+) (Q9UN76; experimental; PMID:10446133)
- Mus musculus (Mouse): Slc6a14, Sodium- and chloride-dependent neutral and basic amino acid transporter B(0+) (Q9JMA9; by similarity)

Literature: PMID:11306651, PMID:10446133, PMID:11846403
